Organism: Homo sapiens
Source: miRTarBase
Content: experimentally tested microRNA to target interactions; genes are those of the organism named

Repressed targets with strong evidence (2):
- FGFBP1 (fibroblast growth factor binding protein 1): Luciferase reporter assay, Western blotting, Microarray, Immunohistochemistry (IHC), RNA-seq, qRT-PCR; PMID 32185608
- PHB1P17 (PHB1 pseudogene 17): Luciferase reporter assay, Western blotting, Microarray, Immunohistochemistry (IHC), RNA-seq, qRT-PCR; PMID 32185608

Weak evidence from HITS-CLIP, PMID 19536157 (5):
BEST3, HSD11B1L, SDK2, SH3PXD2A, SLFN12

Weak evidence from HITS-CLIP, PMID 23313552 (3):
- ALPI (alkaline phosphatase, intestinal)
- MLLT1 (MLLT1 super elongation complex subunit)
- SCAMP3 (secretory carrier membrane protein 3)

Weak evidence from HITS-CLIP, PMID 23824327 (8):
- ACOX1 (acyl-CoA oxidase 1)
- ATL3 (atlastin GTPase 3)
- CNBP (CCHC-type zinc finger nucleic acid binding protein)
- HOXD11 (homeobox D11)
- NMNAT2 (nicotinamide nucleotide adenylyltransferase 2)
- PCDHB2 (protocadherin beta 2)
- PHF7 (PHD finger protein 7)
- TRMT9B (tRNA methyltransferase 9B (putative))

Weak evidence from HITS-CLIP, PMID 24906430 (5):
DNAJC15, EP300, ERBB2, PYGO1, SON

Weak evidence from HITS-CLIP, PMID 27418678 (1):
- TENT4B (terminal nucleotidyltransferase 4B)

Weak evidence from PAR-CLIP, PMID 20371350 (3):
KDM6B RUNX3 CERS1

Weak evidence from PAR-CLIP, PMID 21572407 (2):
- RBFOX2 (RNA binding fox-1 homolog 2)
- TNRC18P2 (trinucleotide repeat containing 18 pseudogene 2)

Weak evidence from PAR-CLIP, PMID 22012620 (2):
- HOXA13 (homeobox A13)
- PHC1 (polyhomeotic homolog 1)

Weak evidence from PAR-CLIP, PMID 22100165 (1):
- HOXD9 (homeobox D9)

Weak evidence from PAR-CLIP, PMID 23446348 (2):
- TUBB2A (tubulin beta 2A class IIa)
- BAG5 (BAG cochaperone 5)

Weak evidence from PAR-CLIP, PMID 23592263 (65):
ZNF385A, RPRM, RREB1, TMEM50A, KBTBD3, RAB11B, C20orf96, PHYHIP, GFER, ZNF562, NCR3LG1, CAVIN1, TFAP2B, MAPK13, HIVEP3, CACNB1, SYT7, PLEC, ZBTB7A, SUMO1, NXPH3, MTHFD2, MRE11, QSOX2, CDCA4,
SCARF2, BCL7A, MARK2, LRP3, CCL22, PISD, WWP2, SACK1H, AIP, ZNF444, PRRT2, UNK, MEF2D, ZNF426, USP22, DLGAP3, RCE1, GCK, KHSRP, NACC1, MPLKIP, BBC3, BCAM, DUSP7, BDNF-AS,
HACE1, TRIR, ZDHHC6, FN3K, STK11, BCL3, NFASC, JADE2, LASP1, MGAT5B, NRGN, UBALD1, AGO2, PRX, CSTF2

Weak evidence from PAR-CLIP, PMID 24398324 (3):
- CCDC50 (coiled-coil domain containing 50)
- CREB3L2 (cAMP responsive element binding protein 3 like 2)
- NRBP1 (nuclear receptor binding protein 1)

Weak evidence from PAR-CLIP, PMID 26701625 (28):
- ARHGDIA (Rho GDP dissociation inhibitor alpha)
- ARL4C (ARF like GTPase 4C)
- C1D (C1D nuclear receptor corepressor)
- CD276 (CD276 molecule)
- CDKN1A (cyclin dependent kinase inhibitor 1A)
- CHAC1 (ChaC glutathione specific gamma-glutamylcyclotransferase 1)
- CNOT12 (CCR4-NOT transcription complex subunit 12)
- DGCR8 (DGCR8 microprocessor complex subunit)
- FBXL19 (F-box and leucine rich repeat protein 19)
- FOXJ2 (forkhead box J2)
- GDI1 (GDP dissociation inhibitor 1)
- HDGF (heparin binding growth factor)
- MAP1S (microtubule associated protein 1S)
- MAP2K7 (mitogen-activated protein kinase kinase 7)
- MIDN (midnolin)
- PHLDA3 (pleckstrin homology like domain family A member 3)
- PTPN6 (protein tyrosine phosphatase non-receptor type 6)
- RBM28 (RNA binding motif protein 28)
- REXO1 (RNA exonuclease 1 homolog)
- RUSF1 (RUS family member 1)
- SENP2 (SUMO specific peptidase 2)
- SLC2A4RG (SLC2A4 regulator)
- SMTN (smoothelin)
- TCF3 (transcription factor 3)
- TFAP4 (transcription factor AP-4)
- USP12 (ubiquitin specific peptidase 12)
- YARS1 (tyrosyl-tRNA synthetase 1)
- ZBTB46 (zinc finger and BTB domain containing 46)

Weak evidence from PAR-CLIP, PMID 27292025 (7):
- CALM1 (calmodulin 1)
- EIF4H (eukaryotic translation initiation factor 4H)
- NEURL1 (neuralized E3 ubiquitin protein ligase 1)
- OSTM1 (osteoclastogenesis associated transmembrane protein 1)
- OTUD4 (OTU deubiquitinase 4)
- SPCS3 (signal peptidase complex subunit 3)
- TRIP13 (thyroid hormone receptor interactor 13)

microRNA: hsa-miR-6887-5p
